Triglyceride biosynthesis

Organism: Homo sapiens
Source: Reactome R-HSA-75109; GO: triglyceride biosynthetic process (GO:0019432)

The overall process of triglyceride (triacylglycerol) biosynthesis consists of four biochemical pathways: fatty acyl-CoA biosynthesis, conversion of fatty acyl-CoA to phosphatidic acid, conversion of phosphatidic acid to diacylglycerol, and conversion of diacylglycerol to triacylglycerol.
PMID: 8944226

Parent pathway: Triglyceride metabolism

Steps, following the curated links (steps without a link are placed after those that make their inputs):

1. AGMO cleaves alkylglycerol into fatty aldehyde and glycerol
O2 + BH4 + alkylglycerol -> Glycerol + fatty aldehyde + q-BH2 + H2O
Location: cytosol
Catalyst: AGMO [endoplasmic reticulum membrane], glyceryl-ether monooxygenase activity (EC 1.14.16.5)
Ether lipids (alkylglycerols, glyceryl ethers) are essential components of brain membranes, protect the eye from cataract, mediate signalling processes and are required for spermatogenesis. Alkylglycerol monooxygenase (AGMO) is a tetrahydrobiopterin-dependent protein and is the only enzyme known to cleave the ether bond of alkylglycerols and lyso-alkylglycerol phospholipids into fatty aldehydes and glycerol derivatives (Watschinger et al. 2010).
Where:
  BH4 = sapropterin
  q-BH2 = L-erythro-7,8-dihydrobiopterin
PMID: 20643956

2. Conversion of Glycerol to Glycerol-3-phosphate
Glycerol + ATP -> ADP + G3P
Location: cytosol
Catalyst: GK,GK2,GK3P, glycerol kinase activity (EC 2.7.1.30)
Glycerol can be a source for glycerol-3-phosphate, in which case, a phosphate form ATP is transferred to glycerol by glycerol kinase forming glycerol-3-phosphate and ADP.
Where:
  G3P = sn-glycerol 3-phosphate(2-)
  GK,GK2,GK3P = any of GK, GK3P, GK2
PMID: 15845384
Next: step 3
Leads on, in another pathway, to: G3P is acylated to 1-acyl LPA by GPAM/GPAT2 (OM) (in Synthesis of PA); G3P is acylated to 1-acyl LPA by AGPAT6 (in Synthesis of PA)

3. Conversion of glycerol-3-phosphate to lysophosphatidic acid
G3P + FACoA -> CoA-SH + 1-acyl LPA
Location: cytosol
Catalyst: GPAM or GPAT2 [mitochondrial outer membrane], glycerol-3-phosphate O-acyltransferase activity (EC 2.3.1.15)
Either of GPAM or GPAT2 (glycerol-3-phosphate acyltransferase, mitochondrial; glycerol-3-phosphate acyltransferase 2, mitochondrial) associated with the outer mitochondrial membrane catalyzes the reaction of cytosolic glycerol 3-phosphate and acyl-CoA to form 1-acylglycerol 3-phosphate and CoASH. The biochemical properties and location of human GPAM have been established through studies of the recombinant protein (Chen et al. 2008); those features of GPAT2 have been inferred from the properties of its rat homologue and those of GPAM. GPAM and GPAT2 differ in their their preferences for acyl-CoA substrates (Shindou & Shimizu 2009) and in their expression patterns in the body (Takeuchi & Reue 2009).
Where:
  FACoA = fatty acyl-CoA(4-)
  CoA-SH = coenzyme A(4-)
  1-acyl LPA = 1-acyl-sn-glycerol 3-phosphate
  GPAM or GPAT2 = any of GPAM(1-828), GPAT2
PMID: 18238778, 19336658, 18718904
Follows, from another pathway: DHAP is converted to G3P by GPD1/GPD1L (in Synthesis of PA)
Leads on, in another pathway, to: 1-acyl LPA is acylated to PA by AGPAT (LPAAT) (in Synthesis of PA)

4. Conversion of Phosphatidic Acid to Diacylglycerol
1,2-daG3P + H2O -> Pi + DAG
Location: cytosol
Catalyst: lipins [endoplasmic reticulum membrane], phosphatidate phosphatase activity (EC 3.1.3.4)
Lipin proteins LPIN1, 2, and 3, associated with the endoplasmic reticulum membrane, can each catalyze the hydrolysis of phosphatidate to yield 1,2-diacyl-glycerol and orthophosphate. The activities of LPIN1 and LPIN2 have been established experimentally (Grimsey et al. 2008); that of LPIN3 is inferred from its structural similarities both to its human paralogues and to its mouse ortholog (Donkor et al. 2007). Only LPIN1 has been shown to be stably associated with the endoplasmic reticulum, but all three enzymes appear to be catalytically active at that location (Grimsey et al. 2008; Donkor et al. 2007).
Where:
  1,2-daG3P = 1,2-diacyl-sn-glycerol 3-phosphate(2-)
  DAG = 1,2-diacyl-sn-glycerol
  lipins = any of LPIN1, LPIN2, LPIN3
PMID: 17158099, 18694939
Follows, from another pathway: 1-acyl LPA is acylated to PA by AGPAT (LPAAT) (in Synthesis of PA)
Next: step 6, step 5

5. Conversion of Diacylglycerol to Triacylglycerol [DGAT1]
FACoA + DAG -> TAG + CoA-SH
Location: cytosol
Catalyst: DGAT1 tetramer [endoplasmic reticulum membrane], diacylglycerol O-acyltransferase activity (EC 2.3.1.20)
Tetrameric diacylglycerol O-acyltransferase 1 (DGAT1) associated with the endoplasmic reticulum membrane catalyzes the reaction of 1,2-diacyl-glycerol and acyl-CoA to form triacylglycerol + CoASH (Cheng et al. 2001).
Where:
  TAG = triglyceride
  DGAT1 tetramer = complex of 4 DGAT1
PMID: 11672446

6. Conversion of Diacylglycerol to Triacylglycerol [DGAT2]
FACoA + DAG -> TAG + CoA-SH
Location: cytosol
Catalyst: DGAT2 [endoplasmic reticulum membrane], diacylglycerol O-acyltransferase activity (EC 2.3.1.20)
Diacylglycerol O-acyltransferase 1 (DGAT2) associated with the endoplasmic reticulum membrane catalyzes the reaction of 1,2-diacyl-glycerol and acyl-CoA to form triacylglycerol + CoASH (Cases et al. 2001, Wakimoto et al. 2003).
PMID: 11481335, 14521909

7. MOGAT1,2,3 transfer acyl group from acyl-CoA to 2-acylglycerol to form DAG
2AG + acyl-CoA -> CoA-SH + DAG
Location: cytosol
Catalyst: MOGAT1,2,3 [endoplasmic reticulum membrane], 2-acylglycerol O-acyltransferase activity (EC 2.3.1.22)
Triacylglycerol (TG) is a non-polar acyl triester of glycerol and fatty acids. TG serves primarily as a reservoir of fatty acids for energy production. TG synthesis in all organisms occurs via the conserved canonical pathway known as the Kennedy or sn-glycerol-3-phosphate (G3P) pathway. Diacylglycerol (DAG), an intermediate in the Kennedy pathway, can also enter this pathway via an alternative route known as the remodeling pathway which dominates in the small intestine where most dietary fat is absorbed. In this pathway, monoacylglycerol is acylated, mediated by monoacylglycerol acyltransferases 1, 2 and 3 (MOGAT1, 2 and 3) to form DAG (Winter et al. 2003, Lockwood et al. 2003, Cheng et al. 2003, Yu et al. 2015).
Where:
  2AG = 2-monoglyceride
  MOGAT1,2,3 = any of MOGAT1, MOGAT2, MOGAT3
PMID: 12618427, 25838202, 12824082, 14970677

Members (14): AGMO, DGAT1, DGAT2, GK, GK2, GK3, GPAM, GPAT2, LPIN1, LPIN2, LPIN3, MOGAT1, MOGAT2, MOGAT3